NECTIN2: pathway-derived functional interactions
Reactome functional interaction network. Organism: Homo sapiens.

- NECTIN2 acts on [activation, same reaction] CDH1, CTNNA1, CTNNB1.
- NECTIN2 acts on [activation] EXOC3, EXOC4.
- NECTIN2 is functionally linked, without direction, to [same complex, shared input] AFDN, CD226, CRTAM, NECTIN3.
- NECTIN2 is functionally linked, without direction, to [same reaction] CTNND1.